MNXR202873: reaction in the MetaNetX namespace

Reaction: NADH (MNXM10) + 3-oxotetradecanoyl-CoA (MNXM1103776) + H(+) (MNXM1) = (3R)-hydroxytetradecanoyl-CoA (MNXM162724) + NAD(+) (MNXM8)
Mass and charge balanced.
Compounds:
- NADH (MNXM10; chebi:57945), C21H27N7O14P2, charge -2, SMILES NC(=O)C1=CN([C@@H]2O[C@H](COP(=O)([O-])OP(=O)([O-])OC[C@H]3O[C@@H](N4C=NC5=C4N=CN=C5N)[C@H](O)[C@@H]3O)[C@@H](O)[C@H]2O)C=CC1
- 3-oxotetradecanoyl-CoA (MNXM1103776; chebi:62543), C35H56N7O18P3S, charge -4, SMILES CCCCCCCCCCCC(=O)CC(=O)SCCNC(=O)CCNC(=O)[C@H](O)C(C)(C)COP(=O)([O-])OP(=O)([O-])OC[C@H]1O[C@@H](N2C=NC3=C2N=CN=C3N)[C@H](O)[C@@H]1OP(=O)([O-])[O-]
- H(+) (MNXM1; mnx:PROTON), H, charge 1, SMILES [H+]
- (3R)-hydroxytetradecanoyl-CoA (MNXM162724; chebi:74277), C35H58N7O18P3S, charge -4, SMILES CCCCCCCCCCC[C@@H](O)CC(=O)SCCNC(=O)CCNC(=O)[C@H](O)C(C)(C)COP(=O)([O-])OP(=O)([O-])OC[C@H]1O[C@@H](N2C=NC3=C2N=CN=C3N)[C@H](O)[C@@H]1OP(=O)([O-])[O-]
- NAD(+) (MNXM8; chebi:57540), C21H26N7O14P2, charge -1, SMILES NC(=O)C1=CC=C[N+]([C@@H]2O[C@H](COP(=O)([O-])OP(=O)([O-])OC[C@H]3O[C@@H](N4C=NC5=C4N=CN=C5N)[C@H](O)[C@@H]3O)[C@@H](O)[C@H]2O)=C1

The same reaction in each source database:
- Rhea 78667: (3R)-hydroxytetradecanoyl-CoA + NAD(+) = 3-oxotetradecanoyl-CoA + NADH + H(+)
